Curated chemical-gene interactions, Comparative Toxicogenomics Database
Organism: Homo sapiens

The compound results in increased expression of mRNA:
- ATF3, CXCL8, DNAJB4, GCLM (PMID 27965148)

The compound results in decreased activity of protein:
- DIO1, DIO2, DIO3 (PMID 30561685)

Interactions in context:
- the compound binds to and results in increased activity of PPARG protein (PMID 27633901)

Compound: 2-ethylhexyl acrylate (MeSH C036758)
